Respiratory nitrate reductase 1 alpha chain (narG, PA3875); also called Nitrate reductase A subunit alpha, Quinol-nitrate oxidoreductase subunit alpha

Organism: Pseudomonas aeruginosa PAO1
Location: Cell membrane; Peripheral membrane protein
General function: Involved in oxidoreductase activity
Specific function: The nitrate reductase enzyme complex allows E.coli to use nitrate as an electron acceptor during anaerobic growth. The alpha chain is the actual site of nitrate reduction

Pathways:
Microbial metabolism in diverse environments (pae01120); Nitrogen metabolism (pae00910)

Reactions:
Nitrite + Acceptor + Water <=> Nitrate + Reduced acceptor
2 Ferricytochrome c + Nitrite + Water <=> Nitrate + 2 Ferrocytochrome c + 2 Hydrogen ion
Nitrate + cytochrome c nitrite reductase <=> Nitrite + cytochrome c nitrite reductase + Water
Nitrate + 2 Hydrogen ion + "a menaquinol" => Nitrite + Water + "a menaquinone"
Nitrite + acceptor => Nitrate + reduced acceptor
Menaquinones + Hydrogen ion => Menaquinols
PAMDB000468 => PAMDB000465
Nitrate + Ubiquinols => Nitrite + Water + Ubiquinones
Nitrate + Hydrogen ion + Menaquinols => Nitrite + Water + Menaquinones + Hydrogen ion

Metabolites:
Ferricytochrome c; Ferrocytochrome c; Hydrogen ion; Menaquinol 8; Nitrate; Nitrite; Selenate; Selenite; Ubiquinol-8; Ubiquinone-8; Water

Gene Ontology:
Component: macromolecular complex; nitrate reductase complex; protein complex
Function: binding; catalytic activity; cation binding; electron carrier activity; ion binding; metal ion binding; molybdenum ion binding; nitrate reductase activity; oxidoreductase activity; oxidoreductase activity, acting on other nitrogenous compounds as donors; transition metal ion binding
Process: metabolic process; nitrate metabolic process; nitrogen compound metabolic process; oxidation reduction